Organism: Xylella fastidiosa (strain 9a5c)

Sub-pathway: (S)-tetrahydrodipicolinate from L-aspartate
Step 3 of 4: 4-hydroxy-tetrahydrodipicolinate synthase, gene dapA (XF_0963), UniProt Q9PER5, EC 4.3.3.7
  L-aspartate 4-semialdehyde + pyruvate = (2S,4S)-4-hydroxy-2,3,4,5-tetrahydrodipicolinate + H2O + H(+) [RHEA:34171]
  Location: Cytoplasm
  Function: Catalyzes the condensation of (S)-aspartate-beta-semialdehyde [(S)-ASA] and pyruvate to 4-hydroxy-tetrahydrodipicolinate (HTPA).
  Evidence for the pathway: by sequence model
Step 4 of 4: 4-hydroxy-tetrahydrodipicolinate reductase, gene dapB (XF_1105), UniProt Q9PEC3, EC 1.17.1.8
  (S)-2,3,4,5-tetrahydrodipicolinate + NAD(+) + H2O = (2S,4S)-4-hydroxy-2,3,4,5-tetrahydrodipicolinate + NADH + H(+) [RHEA:35323]
  (S)-2,3,4,5-tetrahydrodipicolinate + NADP(+) + H2O = (2S,4S)-4-hydroxy-2,3,4,5-tetrahydrodipicolinate + NADPH + H(+) [RHEA:35331]
  Location: Cytoplasm
  Function: Catalyzes the conversion of 4-hydroxy-tetrahydrodipicolinate (HTPA) to tetrahydrodipicolinate.
  Evidence for the pathway: by sequence model

Sub-pathway: LL-2,6-diaminopimelate from (S)-tetrahydrodipicolinate (succinylase route)
Step 1 of 3: 2,3,4,5-tetrahydropyridine-2,6-dicarboxylate N-succinyltransferase, gene dapD (XF_0114), UniProt Q9PH32, EC 2.3.1.117
  (S)-2,3,4,5-tetrahydrodipicolinate + succinyl-CoA + H2O = (S)-2-succinylamino-6-oxoheptanedioate + CoA [RHEA:17325]
  Location: Cytoplasm
  Evidence for the pathway: by sequence model
Step 3 of 3: Succinyl-diaminopimelate desuccinylase, gene dapE (XF_0116), UniProt Q9PH30, EC 3.5.1.18
  N-succinyl-(2S,6S)-2,6-diaminopimelate + H2O = (2S,6S)-2,6-diaminopimelate + succinate [RHEA:22608]
  Cofactors: Zn(2+), Co(2+)
  Function: Catalyzes the hydrolysis of N-succinyl-L,L-diaminopimelic acid (SDAP), forming succinate and LL-2,6-diaminopimelate (DAP), an intermediate involved in the bacterial biosynthesis of lysine and meso-diaminopimelic acid, an essential component of bacterial cell walls.
  Evidence for the pathway: by sequence model

Sub-pathway: DL-2,6-diaminopimelate from LL-2,6-diaminopimelate
Step 1 of 1: Diaminopimelate epimerase, gene dapF (XF_1481), UniProt Q9PD98, EC 5.1.1.7
  (2S,6S)-2,6-diaminopimelate = meso-2,6-diaminopimelate [RHEA:15393]
  Location: Cytoplasm
  Evidence for the pathway: by sequence model

Pathway: L-lysine biosynthesis via DAP pathway (amino-acid biosynthesis) in Xylella fastidiosa (strain 9a5c).
